Regulated entity: acyl-CoA(4-)
Type: chemical
Organism: Homo sapiens
Identifier: CHEBI:58342

Curated causal relations that act on it:
coenzyme A(4-) (small molecule) up-regulates the quantity of acyl-CoA(4-) (chemical) as its precursor.
  Evidence (PMID 21498505; Homo sapiens): Plasma-derived fatty acids are esterified to acyl-CoA by acyl-CoA synthetases and transferred to lysophospholipids by acyl-CoA:lysophospholipid acyltransferases. We report the characterization of three lysophosphatidylcholine (lysoPC) acyltransferases (LPCATs), products of the AYTL1, -2, and -3 genes.

ACAA2 (3-ketoacyl-CoA thiolase, mitochondrial) down-regulates the quantity of acyl-CoA(4-) (chemical) by chemical modification.
  Evidence (PMID 38656551; Homo sapiens): Acetyl-CoAacyltransferase2 (ACAA2) is a key enzyme in the fatty acid oxidation pathway that catalyzes the final step of mitochondrial β oxidation, which plays an important role in fatty acid metabolism.

LPCAT1 (Lysophosphatidylcholine acyltransferase 1) down-regulates the quantity of acyl-CoA(4-) (chemical) by chemical modification.
  Evidence (PMID 21498505; Homo sapiens): Plasma-derived fatty acids are esterified to acyl-CoA by acyl-CoA synthetases and transferred to lysophospholipids by acyl-CoA:lysophospholipid acyltransferases. We report the characterization of three lysophosphatidylcholine (lysoPC) acyltransferases (LPCATs), products of the AYTL1, -2, and -3 genes.

LPCAT2 (Lysophosphatidylcholine acyltransferase 2) down-regulates the quantity of acyl-CoA(4-) (chemical) by chemical modification.
  Evidence (PMID 21498505; Homo sapiens): Plasma-derived fatty acids are esterified to acyl-CoA by acyl-CoA synthetases and transferred to lysophospholipids by acyl-CoA:lysophospholipid acyltransferases. We report the characterization of three lysophosphatidylcholine (lysoPC) acyltransferases (LPCATs), products of the AYTL1, -2, and -3 genes.

LPCAT4 (Lysophospholipid acyltransferase LPCAT4) down-regulates the quantity of acyl-CoA(4-) (chemical) by chemical modification.
  Evidence (PMID 21498505; Homo sapiens): Plasma-derived fatty acids are esterified to acyl-CoA by acyl-CoA synthetases and transferred to lysophospholipids by acyl-CoA:lysophospholipid acyltransferases. We report the characterization of three lysophosphatidylcholine (lysoPC) acyltransferases (LPCATs), products of the AYTL1, -2, and -3 genes.